NMT1 (SGD:S000004185)
GO-CAM causal activity model. Organism: Saccharomyces cerevisiae S288C.

Annotated activities:
- NMT1 has glycylpeptide N-tetradecanoyltransferase activity [PMID 8955162]
- NMT1 acts in N-terminal peptidyl-glycine N-myristoylation [PMID 10570244]
Other statements:
- NMT1 (located in cytosol) [PMID 1544917]